Fatty acid elongation
Source: KEGG, through Pathway Commons. Organism: Saccharomyces cerevisiae.
Linked maps: Citrate cycle (TCA cycle); Fatty acid degradation
Genes (0): 
Small molecules (2): hexanoyl-CoA; trans-hex-2-enoyl-CoA
These relations were computed from reaction records, so a cited paper may support only one of the underlying steps.

Binary relations derived from the pathway's reactions:
- hexanoyl-CoA is used to produce trans-hex-2-enoyl-CoA.
- trans-hex-2-enoyl-CoA is used to produce hexanoyl-CoA.